EC 1.13.11, With incorporation of two atoms of oxygen (SABIO-RK enzyme)
Class: Oxidoreductases > Acting on single donors with incorporation of molecular oxygen > With incorporation of two atoms of oxygen

Reactions measured:
- NH3 + Oxaloacetate + 2-Oxoglutarate <-> 2 O2 + 5-(2'-Carboxyethyl)-4,6-dihydroxypicolinate
- NADH + H+ + O2 + 3,4-Dihydroxybenzoate <-> NAD+ + H2O + CO2 + Benzene-1,2,4-triol
- H+ + NADPH + O2 + 3,4-Dihydroxybenzoate <-> H2O + NADP+ + CO2 + Benzene-1,2,4-triol
- O2 + Naphthalene-1,2-diol <-> 2-Hydroxychromene-2-carboxylate
- O2 + Hydroquinone <-> cis,trans-4-Hydroxymuconic semialdehyde
- NADH + H+ + O2 + p-Cumate <-> NAD+ + cis-2,3-Dihydroxy-2,3-dihydro-p-cumate
- O2 + 2,3-Dihydroxy-p-cumate <-> 2-Hydroxy-3-carboxy-6-oxo-7-methylocta-2,4-dienoate
- O2 + 1,1-Dichloro-2-(dihydroxy-4'-chlorophenyl)-2-(4'-chlorophenyl)ethylene <-> 6-Oxo-2-hydroxy-7-(4'-chlorophenyl)-3,8,8-trichloroocta-2E,4E,7E-trienoate
- O2 + 2,3-Dihydroxy 1,1,1-Trichloro-2,2-bis(4'-chlorophenyl)ethane <-> 6-Oxo-2-hydroxy-7-(4'-chlorophenyl)-3,8,8,8-tetrachloroocta-2E,4E-dienoate
- O2 + 4-Sulfocatechol <-> 3-Sulfomuconate
- O2 + 2-Aminophenol <-> 2-Aminomuconate semialdehyde
- O2 + 3,5-Dichlorocatechol <-> 2,4-Dichloro-cis,cis-muconate
- H2O + O2 + 2,6-Dichlorohydroquinone <-> HCl + 2-Chloromaleylacetate
- O2 + 3,6-Dichlorocatechol <-> 2,5-Dichloro-cis,cis-muconate
- O2 + 3,4-Dihydroxyfluorene <-> 2-Hydroxy-4-(1-oxo-1,3-dihydro-2H-inden-2-ylidene)-but-2-enoic acid
- O2 + 2,2',3-Trihydroxybiphenyl <-> 2-Hydroxy-6-oxo-6-(2-hydroxyphenyl)-hexa-2,4-dienoate
- O2 + 1,2-Dihydroxyfluorene <-> 2-Hydroxy-4-(2-oxo-1,3-dihydro-2H-inden-1-ylidene)but-2-enoic acid
- O2 + 2,2',3-Trihydroxydiphenylether <-> 2-Hydroxy-6-oxo-6-(2-hydroxyphenoxy)-hexa-2,4-dienoate
- NADH + H+ + O2 + Carbazole <-> NAD+ + 2'-Aminobiphenyl-2,3-diol
- O2 + 2'-Aminobiphenyl-2,3-diol <-> 2-Hydroxy-6-oxo-(2'-aminophenyl)-hexa-2,4-dienoate
- O2 + 3-Ethylcatechol <-> H+ + 2-Hydroxy-6-oxo-octa-2,4-dienoate
- NADH + H+ + O2 + Styrene <-> NAD+ + Styrene cis-glycol
- O2 + Phenanthrene-3,4-diol <-> 2-Hydroxy-2H-benzo[h]chromene-2-carboxylate
- NAD+ + Phenanthracene <-> NADH + H+ + O2 + (+)-cis-3,4-Dihydrophenanthrene-3,4-diol
- O2 + Linoleate <-> Hydroperoxylinoleic acid
- O2 + Dihomolinoleate <-> Hydroperoxyeicosadienoic acid
- O2 + Dihomo-alpha-linolenic acid <-> Hydroperoxyeicosatrienoic acid
- O2 + alpha-Linolenate <-> Hydroperoxylinolenic acid
- O2 + 1-Linoleoyl-2-hydroxyglycerophosphocholine <-> 1-Hydroperoxylinoleoyl-2-hydroxyglycerophosphocholine
- O2 + 3-Mercaptopropionate <-> 3-Sulfinopropanoate
- O2 + Cysteine <-> Cysteine sulfinic acid
- O2 + 7,10,13-Hexadecatrienoic acid <-> Hydroperoxyhexadecatrienoic acid
- O2 + 2-Heptyl-3-hydroxy-quinolone <-> H+ + Carbon monoxide + n-Octanoylanthranilic acid